Dopamine Uptake Inhibitors
Rattus norvegicus, Comparative Toxicogenomics Database, MeSH D018765

Effects on cell and tissue processes:
- Dopamine Uptake Inhibitors inhibits the reaction [9-methoxy-N(2)-methylellipticinium results in increased positive regulation of cell death], in Brain (PMID 9215992)
